# sxy regulon

Organism: Escherichia coli str. K-12 substr. MG1655
Source: Abasy Atlas

Activated targets (1):
- CRP-Sxy: strong evidence

Regulator gene: b0959, transcriptional coactivator for CRP
